MNXR181192: alcohol dehydrogenase [NAD(P)+]

Reaction: (1S,5S)-carveol (MNXM4886) + NADP(+) (MNXM5) = (S)-(-)-citronellal (MNXM6560) + NADPH (MNXM738702)
Not balanced or not checked.
Compounds:
- (1S,5S)-carveol (MNXM4886; chebi:232), C10H16O, charge 0, SMILES C=C(C)[C@H]1CC=C(C)[C@@H](O)C1
- NADP(+) (MNXM5; chebi:58349), C21H25N7O17P3, charge -3, SMILES NC(=O)C1=CC=C[N+]([C@@H]2O[C@H](COP(=O)([O-])OP(=O)([O-])OC[C@H]3O[C@@H](N4C=NC5=C4N=CN=C5N)[C@H](OP(=O)([O-])[O-])[C@@H]3O)[C@@H](O)[C@H]2O)=C1
- (S)-(-)-citronellal (MNXM6560; chebi:368), C10H18O, charge 0, SMILES CC(C)=CCC[C@H](C)CC=O
- NADPH (MNXM738702; chebi:57783), C21H26N7O17P3, charge -4, SMILES NC(=O)C1=CN([C@@H]2O[C@H](COP(=O)([O-])OP(=O)([O-])OC[C@H]3O[C@@H](N4C=NC5=C4N=CN=C5N)[C@H](OP(=O)([O-])[O-])[C@@H]3O)[C@@H](O)[C@H]2O)C=CC1
EC numbers: 1.1.1.71 (alcohol dehydrogenase [NAD(P)(+)])

The same reaction in each source database:
- ModelSEED rxn35856 (alcohol dehydrogenase [NAD(P)+]; ALCOHOL-DEHYDROGENASE-NADP+-RXN.c.metaexp.CPD-10052_CPD-7986_NADP_NADPH; alcohol dehydrogenase [NAD(P)]; alcohol:NAD(P)+ oxidoreductase; aldehyde reductase (NADPH/NADH); retinal reductase): NADP + 3 H+ + (4S,6S)-cis-Carveol = NADPH + (S)-(-)-Citronellal
